PLOD2 (procollagen-lysine, 2-oxoglutarate 5-dioxygenase 2)
Signalling relations curated in SPIKE. Organism: Homo sapiens.

Upstream: ATR regulates (effect not stated) PLOD2 by phosphorylation. QIN [Mu 2007, PMID 17478428]
Interacts with: RUVBL2 (Y2H) [PMID 17145710, 17353931]